Caption: G protein coupled receptor (GPCR) through activation of ROS mediates the balance between PTP1B and PTK, influencing the diapause incidence of migratory locusts through the insulin-like signaling pathway. (A) and (B) show that antagonism between PTP1B and PTK mediates adults’ insulin-like signal regulating eggs’ diapause of migratory locusts under short photoperiod conditions. Generally, (A) RNAi Prx V gene of female adults, will promotes ROS production and NADPH-OX activity, then activates PTK, and increases the relative expression of important genes in the ISP, including IR, IRS, PI3K, and AKT gene under short photoperiod, finally promoting locust development. While (B) infection of the Prx V protein to female adults will inhibit ROS production and NADPH-OX activity, then activates PTP1B, and decreases the relative expression of important genes in the ISP, including IR, IRS, PI3K and AKT under short photoperiod, finally induce locust diapause. (C) Proposed model: the possible new mechanism wherein GPCR regulation of locust diapause. GPCR agonist (the role contrary with the Prx V) can combine the ligand p47 phox (a ligand of oxidase) to mediates the NADPH oxidation reaction [], perhaps controlling the balance between PTP1B and PTK in the cell, then induces the PTK expression and increases expression of the IR, IRS, PI3K and AKT gene, also promotes the phosphorylation levels of IR, IRS in the insulin-like signaling pathway and finally promotes the embryo developmental biochemical processes under short photoperiod conditions.
Paper: Antagonism between PTP1B and PTK Mediates Adults’ Insulin-Like Signaling Regulation of Egg Diapause in the Migratory Locust. Shuang Li, et al. Insects. 2021 Mar;12(3):253. PMC8002652, F6
Pathway figure: G protein coupled receptor (GPCR) through activation of ROS mediates the balance between PTP1B and PTK, influencing the diapause incidence of migratory locusts through the insulin-like signaling pathway
